Drug: Sulfathiazole (USP/INN)
KEGG drug D01047

Properties
Formula: C9H9N3O2S2
Exact mass: 255.0136
Mol weight: 255.32

Efficacy
Antibacterial, Folic acid biosynthesis inhibitor

Targets
dihydropteroate synthase

Pathways of the targets
Folate biosynthesis (ko00790)

Class
Antibacterial
DG01787  Sulfonamide antibacterial
DG01784  Short-acting sulfonamide

Classification
Anatomical Therapeutic Chemical (ATC) classification > D DERMATOLOGICALS > D06 ANTIBIOTICS AND CHEMOTHERAPEUTICS FOR DERMATOLOGICAL USE > D06B CHEMOTHERAPEUTICS FOR TOPICAL USE > D06BA Sulfonamides > D06BA02 Sulfathiazole
Anatomical Therapeutic Chemical (ATC) classification > J ANTIINFECTIVES FOR SYSTEMIC USE > J01 ANTIBACTERIALS FOR SYSTEMIC USE > J01E SULFONAMIDES AND TRIMETHOPRIM > J01EB Short-acting sulfonamides > J01EB07 Sulfathiazole
Drug groups > Antibacterial > DG01787  Sulfonamide antibacterial > DG01784  Short-acting sulfonamide
Antimicrobials > Antibacterials > Folic acid biosynthesis inhibitor > Short-acting sulfonamide
Prodrugs [br08324.html]

Comment
Sulfonamide
Same as: C11169
ATC code: D06BA02 J01EB07
Product (mixture): D04856<JP>

Cross-references
CAS: 72-14-0
PubChem: 7848110
PDB-CCD: YTZ[PDBj]
LigandBox: D01047
NIKKAJI: J1.425G
